SEED subsystem: TRAP Transporter collection

Functional roles, each with the reactions it catalyses.

TRAP-type C4-dicarboxylate transport system, periplasmic component
  rxn05561: H+ [outside] + Fumarate [outside] <=> H+ [inside] + Fumarate [inside]
  rxn05654: Succinate [outside] + H+ [outside] <=> Succinate [inside] + H+ [inside]

Class: Experimental Subsystems